# STAT5A homodimer complex (Signal transducer and activator of transcription 5A, STAT5A, UniProt P42229)

Organism: Homo sapiens

## Regulation
BCR-ABL/GRB2/GAB2/SOS1 complex activates (+) STAT5A homodimer complex
Tyrosine-protein kinase JAK2 activates (+) STAT5A homodimer complex
Protein kinase C activates (+) STAT5A homodimer complex
[Erythropoietin:Erythropoietin receptor:1-phosphatidylinositol 4,5-bisphosphate phosphodiesterase gamma-1:Tyrosine-protein kinase JAK2:Tyrosine-protein phosphatase non-receptor type 6] activates (+) STAT5A homodimer complex
STAT5A homodimer complex activates (+) [Erythropoietin:Erythropoietin receptor:1-phosphatidylinositol 4,5-bisphosphate phosphodiesterase gamma-1:Tyrosine-protein kinase JAK2:Tyrosine-protein phosphatase non-receptor type 6]

## Function
Carries out a dual function: signal transduction and activation of transcription. Mediates cellular responses to the cytokine KITLG/SCF and other growth factors. Mediates cellular responses to ERBB4. May mediate cellular responses to activated FGFR1, FGFR2, FGFR3 and FGFR4. Binds to the GAS element and activates PRL-induced transcription. Regulates the expression of milk proteins during lactation.